LPS lipid A biosynthesis in Xanthomonas campestris pv. campestris (strain 8004)

Class: Bacterial outer membrane biogenesis

Member: Bifunctional protein GlmU, gene glmU (XC_3674), UniProt Q4UQF8, EC 2.7.7.23, 2.3.1.157
  alpha-D-glucosamine 1-phosphate + acetyl-CoA = N-acetyl-alpha-D-glucosamine 1-phosphate + CoA + H(+) [RHEA:13725]
  N-acetyl-alpha-D-glucosamine 1-phosphate + UTP + H(+) = UDP-N-acetyl-alpha-D-glucosamine + diphosphate [RHEA:13509]
  Cofactors: Mg(2+)
  Location: Cytoplasm
  Function: Catalyzes the last two sequential reactions in the de novo biosynthetic pathway for UDP-N-acetylglucosamine (UDP-GlcNAc). The C-terminal domain catalyzes the transfer of acetyl group from acetyl coenzyme A to glucosamine-1-phosphate (GlcN-1-P) to produce N-acetylglucosamine-1-phosphate (GlcNAc-1-P), which is converted into UDP-GlcNAc by the transfer of uridine 5-monophosphate (from uridine 5-triphosphate), a reaction catalyzed by the N-terminal domain.
  Evidence for the pathway: by sequence model
Member: Lipid-A-disaccharide synthase, gene lpxB (XC_2878), UniProt Q4USP7, EC 2.4.1.182
  a lipid X + a UDP-2-N,3-O-bis[(3R)-3-hydroxyacyl]-alpha-D-glucosamine = a lipid A disaccharide + UDP + H(+) [RHEA:67828]
  Evidence for the pathway: by sequence model
Member: UDP-3-O-acylglucosamine N-acyltransferase, gene lpxD (XC_2875), UniProt Q4USQ0, EC 2.3.1.191
  a UDP-3-O-[(3R)-3-hydroxyacyl]-alpha-D-glucosamine + a (3R)-hydroxyacyl-[ACP] = a UDP-2-N,3-O-bis[(3R)-3-hydroxyacyl]-alpha-D-glucosamine + holo-[ACP] + H(+) [RHEA:53836]
  Evidence for the pathway: by sequence model
